slco1d1 (ZFIN:ZDB-GENE-030131-5044)
Organism: Danio rerio
Type: Gene Ontology causal activity model

Annotated activities:
- slco1d1 acts causally upstream of or within microcystin transport [direct assay: PMID 26055554]
- slco1d1 acts causally upstream of or within transmembrane transport [direct assay: PMID 26055554]
- slco1d1 has transmembrane transporter activity; input organic anion [direct assay: PMID 24126916, PMID 25088042]
Other statements:
- slco1d1 (located in plasma membrane) [direct assay: PMID 24126916]